MNXR205287: reaction in the MetaNetX namespace

Reaction: superoxide (MNXM1107906) + (4Z,7Z,10Z,13Z,16Z,19Z)-docosahexaenoate (MNXM7161) = 10-peroxy-docosahexaenoate (MNXM1560443)
Not balanced or not checked.

The same reaction in each source database:
- VMH HMR_1405: h + 10-peroxy-docosahexaenoate => superoxide + cervonic acid, C22:6 n-3
